Methyl Parathion
Dicentrarchus labrax, Comparative Toxicogenomics Database, MeSH D008743

Methyl Parathion results in decreased activity of protein:
- CA2 (PMID 22561108)
